Mc5r
Organism: Mus musculus
Protein name: Melanocortin receptor 5

Ligands in cell-cell communication lists:
1. Pomc (Pro-opiomelanocortin): listed by Baccin 2020, Cain 2020, CellChatDB v2, CellTalkDB, ConnectomeDB2025, LIANA mouse consensus, NicheNet v1, Skelly 2018, Yuzwa 2016; MELANOCORTIN signalling; secreted signaling; KEGG: mmu04080; inferred from the human pair; secreted ligand; curators' verdict: not expressed; PMID 11785979, 7774675, 8185570, 12007532, 11606131
2. Agrp (Agouti-related protein): listed by Baccin 2020, Cain 2020, CellTalkDB, ConnectomeDB2025, LIANA mouse consensus, NicheNet v1, Skelly 2018; inferred from the human pair; secreted ligand; curators' verdict: not expressed; PMID 9892020
3. a: listed by Baccin 2020, ConnectomeDB2025, LIANA mouse consensus, NicheNet v1, Skelly 2018; inferred from the human pair; other ligand; curators' verdict: not expressed; PMID 9058374
4. Adcyap1 (Pituitary adenylate cyclase-activating polypeptide): listed by NicheNet v1; predicted
5. Adm (Pro-adrenomedullin): listed by NicheNet v1; predicted
6. Adm2 (Protein ADM2): listed by NicheNet v1; predicted
7. Avp (Vasopressin-neurophysin 2-copeptin): listed by NicheNet v1; predicted
8. Calca (Calcitonin gene-related peptide 1): listed by NicheNet v1; predicted
9. Calcb (Calcitonin gene-related peptide 2): listed by NicheNet v1; predicted
10. Cga (Glycoprotein hormones alpha chain): listed by NicheNet v1; predicted
11. Crh (Corticotropin-releasing hormone): listed by NicheNet v1; predicted
12. Fshb (Follitropin subunit beta): listed by NicheNet v1; predicted
13. Gcg (Pro-glucagon): listed by NicheNet v1; predicted
14. Ghrh (Somatoliberin): listed by NicheNet v1; predicted
15. Gip (Gastric inhibitory polypeptide): listed by NicheNet v1; predicted
16. Iapp (Islet amyloid polypeptide): listed by NicheNet v1; predicted
17. Insl3 (Insulin-like 3): listed by NicheNet v1; predicted
18. Lhb (Lutropin subunit beta): listed by NicheNet v1; predicted
19. Nps (Neuropeptide S): listed by NicheNet v1; predicted
20. Pard3 (Partitioning defective 3 homolog): listed by Cain 2020
21. Pth (Parathyroid hormone): listed by NicheNet v1; predicted
22. Pth2 (Tuberoinfundibular peptide of 39 residues): listed by NicheNet v1; predicted
23. Pthlh (Parathyroid hormone-related protein): listed by NicheNet v1; predicted
24. Rln1 (Prorelaxin 1): listed by NicheNet v1; predicted
25. Rln3 (Relaxin-3): listed by NicheNet v1; predicted
26. Sct (Secretin): listed by NicheNet v1; predicted
27. Tshb (Thyrotropin subunit beta): listed by NicheNet v1; predicted
28. Vip (VIP peptides): listed by NicheNet v1; predicted